Pathway: glycolysis
Organism: Giardia intestinalis (Giardia lamblia)

Class: Carbohydrate degradation

Sub-pathway: D-glyceraldehyde 3-phosphate from glycerone phosphate
Step 1 of 1: Triosephosphate isomerase, UniProt P36186, EC 5.3.1.1, 4.2.3.3
  D-glyceraldehyde 3-phosphate = dihydroxyacetone phosphate [RHEA:18585]
  dihydroxyacetone phosphate = methylglyoxal + phosphate [RHEA:17937]
  Location: Cytoplasm
  Evidence for the pathway: by sequence model
Step 1 of 1: Triosephosphate isomerase, UniProt P36187, EC 5.3.1.1
  D-glyceraldehyde 3-phosphate = dihydroxyacetone phosphate [RHEA:18585]

Sub-pathway: pyruvate from D-glyceraldehyde 3-phosphate
Step 1 of 5: Glyceraldehyde-3-phosphate dehydrogenase 1, gene GAP1, UniProt P53429, EC 1.2.1.12
  D-glyceraldehyde 3-phosphate + phosphate + NAD(+) = (2R)-3-phospho-glyceroyl phosphate + NADH + H(+) [RHEA:10300]
  Location: Cytoplasm
